Relations of Homo sapiens MAP1A in PhosphoSitePlus, through Pathway Commons

MAP1A has its phosphorylation controlled by CDKL5 [PMID 18510355, 19690332, 20886841, 22617229, 23749302, 35280940].